Pathway figure: Signaling pathways of IL-2
Paper: Tumor-related interleukins: old validated targets for new anti-cancer drug development. Sarra Setrerrahmane, et al. Mol Cancer. 2017;16:153. PMC5606116, F2
Candidate Homo sapiens genes, from OCR of the figure and alias matching: JAK3, PDK1, MTOR

Caption: Signaling pathways of IL-2. IL-2 activates JAK-STAT, PI3K and MAPK signaling pathways upon its engagement in the specific receptor complexes. The signaling pathway results in the activation and survival of Treg, CD8+ T cells and NK cells
